Pathway figure: SALL4 Oncogenic Function in Cancers: Mechanisms and Therapeutic Relevance
Paper: SALL4 Oncogenic Function in Cancers: Mechanisms and Therapeutic Relevance. Boshu Sun, et al. Int J Mol Sci. 2022 Feb;23(4):2053. PMC8876671, F3
Candidate Homo sapiens genes, from OCR of the figure and alias matching: SALL4, NOTCH3, MEIS1, SOX2, DLL1, HEY2, HES1, MAML1
Candidate Mus musculus genes, from OCR of the figure and alias matching: Sall4, Notch3, Meis1, Sox2, Dll1, Hey2, Hes1, Myc, Maml1

Caption: SALL4 activates the Notch signaling pathway. Co-overexpression of SOX2 and SALL4 results in tumor progression and cancer cells self-renewal via activation of the Notch signaling pathway through elevating the expression of main four types of signaling molecules, including Notch ligand DLL1; receptors Notch1/2/3; Notch pathway target genes HEY2, HES1, and c-Myc; and transcriptional coactivator MAML1. Upregulation of Notch3 also increases the expression of SALL4. Moreover, SALL4 induces MEIS1 expression by binding to its promoter, then alters the function of Notch signaling pathway.
